EC 1.3.3.6: acyl-CoA oxidase (BRENDA) (part 2 of 6)

Substrates and products:
- ACOX-1 interacts with PEX-5 in peroxisomes; Haemonchus contortus, Haemonchus contortus ZJ [Shi 2021]
- CrACX2 is more active toward long chain acyl-CoAs (C18:1-, C18:0-, C20:0-, C16:0-CoAs) than to medium chain acyl-CoA (C12:0-CoA); Chlamydomonas reinhardtii [Kong 2017]
- POX4-encoded acyl-CoA oxidase shows activities to broad substrates from short-chain or long-chain fatty acids, but POX5-encoded acyl-CoA oxidase shows activities to narrow substrate spectrum such (C10 and C12); Candida tropicalis, Candida tropicalis KCTC 7212 [Ju 2020]
- PpACX1 exhibits activity with medium- to long-chain fatty acyl-CoAs, equally for C10-CoA to C16-CoA. Isozyme PpACX1 activity using C6-CoA and C10-CoA as substrates is relatively lower and both maintains constant during the reaction time, while a linear activity with C16-CoA substrate is observed; Prunus persica [Zhang 2017]
- exhibits high activity towards acyl-CoAs with chain lenghths of C12-C18; Paenarthrobacter ureafaciens, Paenarthrobacter ureafaciens NBRC 12140 [Bakke 2007]
- high activity toward acyl-CoAs with a chain length of C12-C18, inactive with short chain acyl-CoAs with a chain length of C4 and C6; Paenarthrobacter ureafaciens, Paenarthrobacter ureafaciens NBRC 12140 [Bakke 2007]
- isoform ACOX1 is responsible for the oxidation of straight-chain fatty acids with different chain lengths; Homo sapiens [Ferdinandusse 2018]
- isoform ACOX2 is the only human acyl-CoA oxidase involved in bile acid biosynthesis, and is involved in the degradation of the branched-chain fatty acids; Homo sapiens [Ferdinandusse 2018]
- isoform ACOX3 exhibits activity for short-chain acyl-CoAs (C4-C10); Yarrowia lipolytica, Yarrowia lipolytica CLIB 122 [Kim 2018b]
- isoform ACOX3 is involved in the degradation of the branched-chain fatty acids; Homo sapiens [Ferdinandusse 2018]
- isoform ACX1 shows preference for C12-C16-CoA substrates and then C18 substrates, exhibiting a peak of activity with C16 acyl-CoA, but shows a little activity with short-chain (C6) acyl-CoA and very long-chain acyl-CoA (C20); Camellia sinensis [Xin 2019]
- no activity with hexadecanoyl-CoA and 3-methylheptadecanoyl-CoA; Yarrowia lipolytica [Luo 2002]
- structural and functional comparison of isoforms with each other and enzymes from other species, regulatory aspects; Zea mays [Hooks 1996]
- the enzyme prefers short-chain dicarboxylyl-CoAs as a substrate; Yarrowia lipolytica, Yarrowia lipolytica CLIB 122 [Kim 2018a]
- 1,16-hexadecadioyl-CoA + O2 -> ?; Homo sapiens [Oaxaca-Castillo 2007]
- 16-hydroxy-palmitoyl-CoA + O2 -> ?; Homo sapiens [Oaxaca-Castillo 2007]
- 2-oxoheptadecyldethio-CoA + O2 -> ?; Candida tropicalis [Jiang 1983]
- 4,8,12-trimethyl-tridecanoyl-CoA + O2 -> ?; Homo sapiens [Oaxaca-Castillo 2007]
- 4-methyl-nonanoyl-CoA + O2 -> ?; Homo sapiens [Oaxaca-Castillo 2007]
- 6-phenyl-6-phenyl-hexanoyl-CoA + O2 -> ?; Homo sapiens [Oaxaca-Castillo 2007]
- acyl-CoA + O2 -> trans-2,3-dehydroacyl-CoA + H2O2; Rattus norvegicus, Candida tropicalis, Saccharomyces cerevisiae, Mus musculus, Rhodosporidiobolus ruineniae, Rhodosporidiobolus ruineniae CBS5001, Arabidopsis thaliana, Homo sapiens, Yarrowia lipolytica, Yarrowia lipolytica W29 / ATCC 20460, Caenorhabditis elegans N2 [Hovik 1989, Vamecq 1987, Inestrosa 1980, Coudron 1983, Small 1997, Chu 1994, Nohammer 2000, Feron 2005, Adham 2005, Pinfield-Wells 2005, Oaxaca-Castillo 2007, Garcia 2007, Zolman 2007, Arent 2008, Zhang 2015, Okamura 2021]
- acyl-CoA + O2 -> trans-2,3-dehydroacyl-CoA + H2O2 (3'-phosphate on the ribose ring and the structure of the adenine moiety are essential for substrate recognition, specificity is relatively low with respect to the structure of the pantric acid moiety); Rattus norvegicus [Osumi 1980]
- acyl-CoA + O2 -> trans-2,3-dehydroacyl-CoA + H2O2 (AtACX1 is medium- to long-chain specific, AtSACXis strictly short-chain specific); Brassica napus, Arabidopsis thaliana [Froman 2000]
- acyl-CoA + O2 -> trans-2,3-dehydroacyl-CoA + H2O2 (AtACX1 is medium-chain specific, AtACX2 is medium- to long-chain specific); Arabidopsis thaliana [Hooks 1999]
- acyl-CoA + O2 -> trans-2,3-dehydroacyl-CoA + H2O2 (AtACX3 is medium-chain-specific); Arabidopsis thaliana [Froman 2000, Hooks 1999]
- acyl-CoA + O2 -> trans-2,3-dehydroacyl-CoA + H2O2 (C4-C18 monocarboxylic acid-CoA); Rattus norvegicus [Suzuki 1989]
- acyl-CoA + O2 -> trans-2,3-dehydroacyl-CoA + H2O2 (C6-C16 dicarboxylic-CoA); Rattus norvegicus [Suzuki 1989]
- acyl-CoA + O2 -> trans-2,3-dehydroacyl-CoA + H2O2 (C8-C18 acyl CoA); Saccharomyces cerevisiae, Phanerodontia chrysosporium, Glycine max [Skoneczny 1988, Greene 1984, Agarwal 2001]
- acyl-CoA + O2 -> trans-2,3-dehydroacyl-CoA + H2O2 (anti-elimination of pro-2R and pro-3R hydrogens of acyl-CoA); Rattus norvegicus, Yarrowia lipolytica [Kawaguchi 1980]
- acyl-CoA + O2 -> trans-2,3-dehydroacyl-CoA + H2O2 (both isoforms ACX1.1 and 1.2 show similar broad substrate specificities); Glycine max [Agarwal 2001]
- acyl-CoA + O2 -> trans-2,3-dehydroacyl-CoA + H2O2 (chain-length specificity changes with acyl-CoA concentration used); Rattus norvegicus [Reubsaet 1988]
- acyl-CoA + O2 -> trans-2,3-dehydroacyl-CoA + H2O2 (enzyme acts selectively on fatty acyl-CoA with 16 or 18 carbon atoms, cis-9-unsaturated esters with a C16 or C18 acyl moiety being converted with higher rate than saturated or polyunsaturated fatty acyl-CoA); Cucumis sativus [Kirsch 1986]
- acyl-CoA + O2 -> trans-2,3-dehydroacyl-CoA + H2O2 (highly specific for short-chain fatty acids); Glutamicibacter nicotianae [Sztajer 1993]
- acyl-CoA + O2 -> trans-2,3-dehydroacyl-CoA + H2O2 (isoform ACO-I prefers short-chain acyl-CoA substrates, isoform ACO-II prefers long-chain acyl-CoA substrates); Rattus norvegicus [Tamaoki 1997]
- acyl-CoA + O2 -> trans-2,3-dehydroacyl-CoA + H2O2 (isoform SCOX prefers C4-C8 substrates, isoform MCOX prefers C10-C14 substrates); Zea mays [Hooks 1996]
- acyl-CoA + O2 -> trans-2,3-dehydroacyl-CoA + H2O2 (long- and short-chain acyl-CoA substrates); Spinacia oleracea, Vigna radiata [Gerhardt 1985]
- acyl-CoA + O2 -> trans-2,3-dehydroacyl-CoA + H2O2 (medium-chain-length specific); Yarrowia lipolytica [Luo 2000]
- acyl-CoA + O2 -> trans-2,3-dehydroacyl-CoA + H2O2 (most active towards C12-C18 acyl-CoA, C20 and C22 acyl-CoA also oxidized, C4 and C6 acyl-CoA hardly oxidized); Rattus norvegicus [Osumi 1978]
- acyl-CoA + O2 -> trans-2,3-dehydroacyl-CoA + H2O2 (preference for C12-C18 acyl-CoA substrates); Homo sapiens [Chu 1995]
- acyl-CoA + O2 -> trans-2,3-dehydroacyl-CoA + H2O2 (preference for long-chain acyl-CoA substrates); Mus musculus, Cucurbita sp. [Nwosu 1986, Hayashi 1998]
- acyl-CoA + O2 -> trans-2,3-dehydroacyl-CoA + H2O2 (specificity: C4-C20 acyl-CoA); Candida tropicalis [Shimizu 1979]
- acyl-CoA + O2 -> trans-2,3-dehydroacyl-CoA + H2O2 (the purified recombinant CrACX2 expressed in Escherichia coli catalyzes the oxidation of fatty acyl-CoAs into trans-2-enoyl-CoA and produces H2O2); Chlamydomonas reinhardtii [Kong 2017]
- acyl-CoA + O2 => trans-2-enoyl-CoA + H2O2 (assay at 25°C); Rattus norvegicus [Zeng 2008]
- arachidoyl-CoA + O2 -> 2-trans-eicosenoyl-CoA + H2O2; Candida tropicalis [Shimizu 1979]
- behenoyl-CoA + O2 -> 2-trans-docosenoyl-CoA + H2O2; Beauveria bassiana, Beauveria bassiana GHA [Alconada 2006]
- butyryl-CoA + O2 -> trans-2-butenoyl-CoA + H2O2; Spinacia oleracea, Vigna radiata, Glutamicibacter nicotianae [Gerhardt 1985, Sztajer 1993]
- cis-3-decenoyl-CoA + O2 -> ?; Rattus norvegicus [Zeng 2006]
- cis-3-hexenoyl-CoA + O2 -> ? (best substrate for the isomerase activity of the enzyme); Rattus norvegicus [Zeng 2006]
- cis-3-octenoyl-CoA + O2 -> ?; Rattus norvegicus [Zeng 2006]
- dec-4-cis-enoyl-CoA + O2 -> 2-trans-4-cis-decadienoyl-CoA + H2O2; Rattus norvegicus [Hovik 1989, Chu 1994]
- dec-4-trans-enoyl-CoA + O2 -> 2-trans-4-trans-decadienoyl-CoA + H2O2; Rattus norvegicus [Chu 1994]
- decanoyl-CoA + O2 -> trans-2,3-dehydrodecanoyl-CoA + H2O2; Homo sapiens [Ferdinandusse 2018]
- decanoyl-CoA + O2 -> trans-2-decenoyl-CoA + H2O2; Rattus norvegicus, Candida tropicalis, Yarrowia lipolytica [Osumi 1980, Shimizu 1979, Luo 2000, Luo 2002]
- dicarboxylic acid-CoAs with 6-16 carbon atoms + O2 -> ?; Rattus norvegicus [Suzuki 1989]
- dodecanoyl-CoA + O2 -> (2E)-dodec-2-enoyl-CoA + H2O2; Candida tropicalis, Yarrowia lipolytica [Coudron 1983, Luo 2002]
- dodecanoyl-CoA + O2 -> (2E)-dodec-2-enoyl-CoA + H2O2 (AtACX3 and AtACX1 show preference for); Arabidopsis thaliana [Froman 2000]
- dodecanoyl-CoA + O2 -> (2E)-dodec-2-enoyl-CoA + H2O2 (preferred substrate of ACX3); Arabidopsis thaliana [Arent 2008]
- dodecanoyl-CoA + O2 <=> trans-dodec-2-enoyl-CoA + H2O2; Zea mays [Hooks 1996]
- eicosapentaenoyl-CoA + O2 -> ?; Homo sapiens [Oaxaca-Castillo 2007]
- furylpropionyl-CoA + O2 -> furylacryloyl-CoA + H2O2 (also oxidizes aromatic/heterocyclic ring-substituted chromogenic substrates); Yarrowia lipolytica [Luo 2000]
- hexadecanedioyl-CoA + O2 -> ?; Rattus norvegicus, Yarrowia lipolytica [Vamecq 1987, Luo 2002]
- hexadecanoyl-CoA + O2 -> trans-2,3-dehydrohexadecanoyl-CoA + H2O2; Homo sapiens [Ferdinandusse 2018]
- hexanoyl-CoA + O2 -> (2E)-hex-2-enoyl-CoA + H2O2; Glutamicibacter nicotianae, Zea mays, Rattus norvegicus [Sztajer 1993, Hooks 1996, Zeng 2007]
- hexanoyl-CoA + O2 -> (2E)-hex-2-enoyl-CoA + H2O2 (AtSACX shows preference for); Arabidopsis thaliana [Froman 2000]
- hexanoyl-CoA + O2 -> (2E)-hex-2-enoyl-CoA + H2O2 (recombinant enzyme); Yarrowia lipolytica [Luo 2000]
- indole-3-butyric acid-CoA + O2 -> ?; Arabidopsis thaliana [Zolman 2007]
- jasmonic acid-CoA + O2 -> ? (preferred substrate of ACX1); Arabidopsis thaliana [Arent 2008]
- lauroyl-CoA + O2 -> trans-2-dodecenoyl-CoA + H2O2; Rattus norvegicus, Candida tropicalis, Spinacia oleracea, Vigna radiata [Osumi 1980, Shimizu 1979, Coudron 1983, Gerhardt 1985]
- lauroyl-CoA + O2 -> trans-2-dodecenoyl-CoA + H2O2 (binding mode of C12-fatty acid suggests that the active site does not close upon substrate binding, but remains spacious during the entire catalytic process, the oxygen accessibility in the oxidative half-reaction thereby being maintained); Rattus norvegicus [Tokuoka 2006]
- lauroyl-CoA + O2 -> trans-2-dodecenoyl-CoA + H2O2 (low activity); Rattus norvegicus [Reubsaet 1988]
- leukodiacetyl-2,7-dichlorofluorescein + O2 -> ?; Rattus norvegicus [Reubsaet 1988]
- lignoceroyl-CoA + O2 -> ?; Rattus norvegicus, Beauveria bassiana, Beauveria bassiana GHA [Reubsaet 1988, Alconada 2006]
- linoleoyl-CoA + O2 -> 2-trans-9-trans-12-trans-octadecatrienoyl-CoA + H2O2; Rattus norvegicus, Spinacia oleracea, Vigna radiata [Osumi 1980, Gerhardt 1985]
- myristoyl-CoA + O2 -> trans-2-tetradecenoyl-CoA + H2O2; Rattus norvegicus, Candida tropicalis, Spinacia oleracea, Vigna radiata, Yarrowia lipolytica [Osumi 1980, Shimizu 1979, Gerhardt 1985, Luo 2002]
- myristoyl-CoA + O2 -> trans-2-tetradecenoyl-CoA + H2O2 (AtACX1); Arabidopsis thaliana [Hooks 1999]
- myristoyl-CoA + O2 -> trans-2-tetradecenoyl-CoA + H2O2 (maximum activity); Paenarthrobacter ureafaciens [Bakke 2007]
- myristoyl-CoA + O2 -> trans-2-tetradecenoyl-CoA + H2O2 (preferred substrate of ACX1); Arabidopsis thaliana [Arent 2008]
- myristoyl-CoA + O2 => trans-2-tetradecenoyl-CoA + H2O2 (highest activity); Paenarthrobacter ureafaciens, Paenarthrobacter ureafaciens NBRC 12140 [Bakke 2007]
- nonanoyl-CoA + O2 -> trans-2-nonenoyl-CoA + H2O2; Yarrowia lipolytica [Kawaguchi 1980]
- octadecanoyl-CoA + O2 -> ? (preferred substrate of ACX2); Arabidopsis thaliana [Arent 2008]
- octanoyl-CoA + O2 -> trans-2,3-dehydrooctanoyl-CoA + H2O2; Rattus norvegicus [Deng 2018]
- octanoyl-CoA + O2 -> trans-2-octenoyl-CoA + H2O2; Rattus norvegicus, Candida tropicalis, Spinacia oleracea, Vigna radiata, Glutamicibacter nicotianae [Osumi 1980, Reubsaet 1988, Shimizu 1979, Gerhardt 1985, Sztajer 1993, Zeng 2004]
- oleoyl-CoA + O2 -> 2-trans-9-trans-octadecendienoyl-CoA + H2O2; Rattus norvegicus, Candida tropicalis, Cucumis sativus [Osumi 1980, Shimizu 1979, Kirsch 1986]
- palmitoyl-CoA + O2 -> 2-trans-hexadecenoyl-CoA + H2O2; Rattus norvegicus, Homo sapiens, Candida tropicalis, Spinacia oleracea, Vigna radiata, Phascolarctos cinereus, Paenarthrobacter ureafaciens, Paenarthrobacter ureafaciens NBRC 12140, Beauveria bassiana, Beauveria bassiana GHA [Vamecq 1987, Osumi 1980, Reubsaet 1988, Osumi 1978, Bronfman 1984, Shimizu 1979, Jiang 1983, Coudron 1983, Ueda 1985, Gerhardt 1985, Chu 1995, Ngo 2003b, Bakke 2007, Alconada 2006, Kim 2005, Oaxaca-Castillo 2007]
- palmitoyl-CoA + O2 -> trans-2,3-dehydropalmitoyl-CoA (isozyme ACOX1b shows higher activity than isozyme ACOX1a); Homo sapiens [Vluggens 2010]
- palmitoyl-CoA + O2 -> trans-2,3-dehydropalmitoyl-CoA + H2O2; Camellia sinensis, Haemonchus contortus, Haemonchus contortus ZJ [Xin 2019, Shi 2021]
- palmitoyl-CoA + O2 <=> trans-2,3-dehydropalmitoyl-CoA; Cucumis sativus [Kirsch 1986]
- palmitoyl-CoA + O2 => 2-trans-hexadecenoyl-CoA + H2O2; Paenarthrobacter ureafaciens, Paenarthrobacter ureafaciens NBRC 12140 [Bakke 2007]
- pristanoyl-CoA + O2 -> trans-2,3-dehydropristanoyl-CoA + H2O2; Homo sapiens [Ferdinandusse 2018]
- stearoyl-CoA + O2 -> trans-2-octadecenoyl-CoA + H2O2; Rattus norvegicus, Yarrowia lipolytica, Candida tropicalis, Spinacia oleracea, Phanerodontia chrysosporium, Beauveria bassiana, Beauveria bassiana GHA [Kawaguchi 1980, Osumi 1980, Shimizu 1979, Gerhardt 1985, Greene 1984, Alconada 2006]
- stearoyl-CoA + O2 -> trans-2-octadecenoyl-CoA + H2O2 (AtACX2); Arabidopsis thaliana [Hooks 1999]
- trans-3-decenoyl-CoA + O2 -> ?; Rattus norvegicus [Zeng 2006]
- trans-3-hexenoyl-CoA + O2 -> ?; Rattus norvegicus [Zeng 2006]
- trans-3-octenoyl-CoA + O2 -> ?; Rattus norvegicus [Zeng 2006]
- trihydroxycholestanoyl-CoA + O2 -> trans-2,3-dehydrotrihydroxycholestanoyl-CoA + H2O2; Homo sapiens [Ferdinandusse 2018]
- trihydroxycoprostanoyl-CoA + O2 -> ?; Rattus norvegicus [Vamecq 1987]

Cofactors:
- FAD; Rattus norvegicus, Phanerodontia chrysosporium, Yarrowia lipolytica, Arabidopsis thaliana, Solanum lycopersicum, Candida sp. (in: Saccharomycetales), Arthrobacter sp., Rhodosporidiobolus ruineniae, Danio rerio, Homo sapiens, Prunus persica, Chlamydomonas reinhardtii, Caenorhabditis elegans, Haemonchus contortus [Suzuki 1989, Greene 1984, Tamaoki 1997, Chu 1994, Luo 2002, Pedersen 2005, Powers 2006, Bakke 2007, Feron 2005, Tokuoka 2006, Mackenzie 2006, Kim 2005, Morais 2007, Adham 2005, Oaxaca-Castillo 2007, Zeng 2007, Zolman 2007, Arent 2008, Zeng 2008, Zeng 2017, Zhang 2017, Kong 2017, Zhang 2015, Deng 2018, Kim 2018a]
- FAD; further papers [Kim 2018b, Shi 2021]
- FAD (1.22 mol per mol of enzyme); Rattus norvegicus [Osumi 1980]
- FAD (8 mol FAD per mol of enzyme, 1 mol FAD per mol of subunit); Candida tropicalis [Shimizu 1979, Jiang 1983]
- FAD (both subunits are involved in FAD-binding); Rattus norvegicus [Nakajima 2002]
- FAD (flavoenzyme with 1 mol FAD per subunit); Paenarthrobacter ureafaciens [Bakke 2007]
- FAD (flavoprotein); Rattus norvegicus, Candida tropicalis, Glutamicibacter nicotianae [Osumi 1984, Osumi 1980, Reubsaet 1988, Shimizu 1979, Jiang 1983, Sztajer 1993]
- FAD (flavoprotein with noncovalently bound FAD); Rattus norvegicus, Zea mays [Reubsaet 1988, Inestrosa 1980, Hooks 1996]
- FAD (one molecule of non-covalently bound FAD per subunit as a prosthetic group); Paenarthrobacter ureafaciens [Bakke 2007]
- FAD (prosthetic group); Rattus norvegicus [Osumi 1980]
- FAD (required for the isomerase activity of the enzyme); Rattus norvegicus [Zeng 2006]
- FAD (tightly bound FAD, 4 mol per mol of enzyme octamer); Candida tropicalis [Coudron 1983]

Activators (+):
- AOX stimulation is highly associated with the content of long chain n-3 polyunsaturated fatty acids; Rattus norvegicus [Kim 2005]
- exogenous application of recombinant PpACX1 and C16-CoA substrate markedly promots gamma-decalactone biosynthesis, while C16-CoA substrate application alone does not promote its biosynthesis in mesocarp discs cultured in vitro; Prunus persica [Zhang 2017]
- no upregulation by jasmonate; Oryza sativa [Kim 2007]
- 3-Amino-1,2,4-triazole (enhances acyl-CoA oxidation, avoids H2O2 consumption by endogenous catalase); Beauveria bassiana [Alconada 2006]
- alpha-linolenic acid-rich perilla oil (stimulates); Rattus norvegicus [Kim 2005]
- bovine serum albumin (slightly increases ACO activity, maximum value of ACO acitvity at 0.036 mM); Beauveria bassiana [Alconada 2006]
- casein (stimulates); Yarrowia lipolytica [Luo 2002]
- CoA (co-treatment with ACX1 and CoA significantly promoted the biosynthesis of gamma-decalactone compared to the control); Prunus persica [Zhang 2017]
- di-(2-ethylhexyl)phthalate; Rattus norvegicus [Osumi 1978]
- fish oil (markedly increases enzyme activity); Rattus norvegicus [Kim 2005]
- growth hormone (increases the mRNA of acyl CoA oxidase, directly induces the expression of AOX in adipocytes through STAT5A binding to the -1841 to -1825 site within the AOX promoter); Mus musculus [Coulter 2006]
- jasmonate (upregulates expression of ACX1, starts 4 h after treatment and remains elevated until 24 h); Oryza sativa [Kim 2007]
- leptin (3fold increased activity at 100 ng/ml acute treatment); Mus musculus [Ceci 2007]
- MnCl2 (slightly activating); Glutamicibacter nicotianae [Sztajer 1993]
- n-Alkane (increases ACO activity progressively with palmitoyl-CoA by 23%, with stearoyl-CoA by 42%, with behenoyl-CoA by 47% and with lignoceroyl-CoA by 75%); Beauveria bassiana [Alconada 2006]
- perfluorooctane sulfonate (increases activity); Oncorhynchus mykiss, Pimephales promelas, Semotilus atromaculatus, Notropis hudsonius, Catostomus commersonii [Oakes 2005]
- perilla oil (elevates AOX activity in a 4-day fedding, the effect is gradually decreased in a 4-week feeding); Rattus norvegicus [Kim 2005]
- Peroxidase (stimulates, maximum value of ACO acitvity at 0.24 mg); Beauveria bassiana [Alconada 2006]
- phenol (low concentration, magnitude of activation depends on the nature of the acyl-CoA substrate); Yarrowia lipolytica [Luo 2000]
- prolactin (increases the mRNA of acyl CoA oxidase); Mus musculus [Coulter 2006]
- propionate (increase in propionate concentration lead to increase of enzyme amount); Arabidopsis thaliana [Sode 2008]
- tetracosane (stimulates, highest activity with lignoceroyl-CoA as substrate); Beauveria bassiana [Alconada 2006]
- Triton X-100 (stimulates, maximum value of ACO acitvity at 0.08%); Beauveria bassiana [Alconada 2006]

References:
[Osumi 1984] Osumi, T.; Ozasa, H.; Hashimoto, T. Molecular cloning of cDNA for rat acyl-CoA oxidase (1984), J. Biol. Chem., 259, 2031-2034.
[Hovik 1989] Hovik, R.; Osmundsen, H. A kinetic investigation of the acyl-CoA oxidase reaction with the use of a novel spectrophotometric assay. Inhibition by acetyl-CoA, CoA and FMN (1989), Biochem. J., 263, 297-299.
[Vamecq 1987] Vamecq, J.; Schepers, L.; Parmentier, G.; Mannaerts, G.P. Inhibition of peroxisomal fatty acyl-CoA oxidase by antimycin A (1987), Biochem. J., 248, 603-607.
[Kawaguchi 1980] Kawaguchi, A.; Tsubotani, S.; Seyama, Y.; Yamakawa, T.; Osumi, T.; Hashimoto, T.; Kikuchi, T.; Ando, M.; Okuda, S. Stereochemistry of dehydrogenation catalyzed by Acyl-CoA oxidase (1980), J. Biochem., 88, 1481-1486.
[Osumi 1980] Osumi, T.; Hashimoto, T.; Ui, N. Purification and properties of acyl-CoA oxidase from rat liver (1980), J. Biochem., 87, 1735-1746.
[Reubsaet 1988] Reubsaet, F.A.G.; Veerkamp, J.H.; Bukkens, S.G.F.; Trijbels, J.M.F.; Monnens, L.A.H. Acyl-CoA oxidase activity and peroxisomal fatty acid oxidation in rat tissues (1988), Biochim. Biophys. Acta, 958, 434-442.
[Inestrosa 1980] Inestrosa, N.C.; Bronfman, M.; Leighton, F. Purification of the peroxisomal fatty acyl-CoA oxidase from rat liver (1980), Biochem. Biophys. Res. Commun., 95, 7-12.
[Osumi 1978] Osumi, T.; Hashimoto, T. Acyl-CoA oxidase of rat liver: a new enzyme for fatty acid oxidation (1978), Biochem. Biophys. Res. Commun., 83, 479-485.
[Suzuki 1989] Suzuki, H.; Yamada, J.; Watanabe, T.; Suga, T. Compartmentation of dicarboxylic acid beta-oxidation in rat liver: importance of peroxisomes in the metabolism of dicarboxylic acids (1989), Biochim. Biophys. Acta, 990, 25-30.
[Bronfman 1984] Bronfman, M.; Inestrosa, N.C.; Nervi, F.O.; Leighton, F. Acyl-CoA synthetase and the peroxisomal enzymes of beta-oxidation in human liver. Quantitative analysis of their subcellular localization (1984), Biochem. J., 224, 709-720.
[Shimizu 1979] Shimizu, S.; Yasui, K.; Tani, Y.; Yamada, H. Acyl-CoA oxidase from Candida tropicalis (1979), Biochem. Biophys. Res. Commun., 91, 108-113.
[Jiang 1983] Jiang, Z.; Thorpe, C. Acyl-CoA oxidase from Candida tropicalis (1983), Biochemistry, 22, 3752-3758.
[Coudron 1983] Coudron, P.E.; Frerman, F.E.; Schowalter, D.B. Chemical and catalytic properties of the peroxisomal acyl-coenzyme A oxidase from Candida tropicalis (1983), Arch. Biochem. Biophys., 226, 324-336.
[Ueda 1985] Ueda, M.; Yamanoi, K.; Morikawa, T.; Okada, H.; Tanaka, A. Peroxisomal localization of enzymes related to fatty acid beta-oxidation in an n-alkane-grown yeast, Candida tropicalis (1985), Agric. Biol. Chem., 49, 1821-1828.
[Skoneczny 1988] Skoneczny, M.; Chelstowska, A.; Rytka, J. Study of the coinduction by fatty acids of catalase A and acyl-CoA oxidase in standard and mutant Saccharomyces cerevisiae strains (1988), Eur. J. Biochem., 174, 297-302.
[Nwosu 1986] Nwosu, V.U.; Mackness, M.I.; Burdett, K.; Connock, M.J. Mouse kidney peroxisomal fatty acyl-CoA oxidase chain length specificity (1986), Biochem. Soc. Trans., 14, 128.
[Gerhardt 1985] Gerhardt, B. Substrate specificity of peroxisomal acyl-CoA oxidase (1985), Phytochemistry, 24, 251-252.
[Greene 1984] Greene, R.V.; Gould, J.M. Fatty acyl-coenzyme A oxidase activity and H2O2 production in Phanerochaete chrysosporium mycelia (1984), Biochem. Biophys. Res. Commun., 118, 437-443.
[Kirsch 1986] Kirsch, T.; Löffler, H.G.; Kindl, H. Plant acyl-CoA oxidase. Purification, characterization, and monomeric apoprotein (1986), J. Biol. Chem., 261, 8570-8575.
[Sztajer 1993] Sztajer, H.; Wagner, G.; Schmid, R.D. Bacterial short-chain acyl-CoA oxidase: production, purification and characterization (1993), Appl. Microbiol. Biotechnol., 39, 708-713.
[Small 1997] Small, G.M.; Karpichev, I.V.; Luo, Y. Regulation of peroxisomal fatty acyl-CoA oxidase in the yeast Saccharomyces cerevisiae (1997), Adv. Exp. Med. Biol., 422, 157-166.
[Hayashi 1998] Hayashi, H.; De Bellis, L.; Yamaguchi, K.; Kato, A.; Hayashi, M.; Nishimura, M. Molecular characterization of a glyoxysomal long chain acyl-CoA oxidase that is synthesized as a precursor of higher molecular mass in pumpkin (1998), J. Biol. Chem., 273, 8301-8307.
[Chu 1995] Chu, R.; Varanasi, U.; Chu, S.; Lin, Y.; Usuda, N.; Rao, M.S.; Reddy, J.K. Overexpression and characterization of the human peroxisomal acyl-CoA oxidase in insect cells (1995), J. Biol. Chem., 270, 4908-4915.
[Agarwal 2001] Agarwal, A.K.; Qi, Y.; Bhat, D.G.; Woerner, B.M.; Brown, S.M. Gene isolation and characterization of two acyl CoA oxidases from soybean with broad substrate specificities and enhanced expression in the growing seedling axis (2001), Plant Mol. Biol., 47, 519-531.
[Froman 2000] Froman, B.E.; Edwards, P.C.; Bursch, A.G.; Dehesh, K. ACX3, a novel medium-chain acyl-coenzyme A oxidase from Arabidopsis (2000), Plant Physiol., 123, 733-741.
[Luo 2000] Luo, Y.S.; Wang, H.J.; Gopalan, K.V.; Srivastava, D.K.; Nicaud, J.M.; Chardot, T. Purification and characterization of the recombinant form of acyl CoA oxidase 3 from the yeast Yarrowia lipolytica (2000), Arch. Biochem. Biophys., 384, 1-8.
[Nakajima 2002] Nakajima, Y.; Miyahara, I.; Hirotsu, K.; Nishina, Y.; Shiga, K.; Setoyama, C.; Tamaoki, H.; Miura, R. Three-dimensional structure of the flavoenzyme acyl-CoA oxidase-II from rat liver, the peroxisomal counterpart of mitochondrial acyl-CoA dehydrogenase (2002), J. Biochem., 131, 365-374.
[Tamaoki 1997] Tamaoki, H.; Setoyama, C.; Miura, R.; Hazekawa, I.; Nishina, Y.; Shiga, K. Spectroscopic studies of rat liver acyl-CoA oxidase with reference to recognition and activation of substrate (1997), J. Biochem., 121, 1139-1146.
[Hooks 1996] Hooks, M.A.; Bode, K.; Couee, I. Higher-plant medium- and short-chain acyl-CoA oxidases: identification, purification and characterization of two novel enzymes of eukaryotic peroxisomal.beta-oxidation (1996), Biochem. J., 320, 607-614.
[Hooks 1999] Hooks, M.A.; Kellas, F.; Graham, I.A. Long-chain acyl-CoA oxidases of Arabidopsis (1999), Plant J., 20, 1-13.
[Chu 1994] Chu, C.; Mao, L.F.; Schulz, H. Estimation of peroxisomal.beta-oxidation in rat heart by a direct assay of acyl-CoA oxidase (1994), Biochem. J., 302, 23-29.
[Nohammer 2000] Nohammer, C.; El-Shabrawi, Y.; Schauer, S.; Hiden, M.; Berger, J.; Forss-Petter, S.; Winter, E.; Eferl, R.; Zechner, R.; Hoefler, G. cDNA cloning and analysis of tissue-specific expression of mouse peroxisomal straight-chain acyl-CoA oxidase (2000), Eur. J. Biochem., 267, 1254-1260.
[Luo 2002] Luo, Y.S.; Nicaud, J.M.; Van Veldhoven, P.P.; Chardot, T. The acyl-CoA oxidases from the yeast Yarrowia lipolytica: characterization of Aox2p (2002), Arch. Biochem. Biophys., 407, 32-38.
[Ngo 2003b] Ngo, S.N.; McKinnon, R.A.; Stupans, I. Identification and cloning of two forms of liver peroxisomal fatty acyl CoA oxidase from the koala (Phascolarctos cinereus) (2003), Gene, 309, 91-99.
[Pedersen 2005] Pedersen, L.; Henriksen, A. Acyl-CoA oxidase 1 from Arabidopsis thaliana. Structure of a key enzyme in plant lipid metabolism (2005), J. Mol. Biol., 345, 487-500.
[Zeng 2004] Zeng, J.; Li, D. Expression and purification of his-tagged rat peroxisomal acyl-CoA oxidase I wild-type and E421 mutant proteins (2004), Protein Expr. Purif., 38, 153-160.
[Powers 2006] Powers, R.A.; Rife, C.L.; Schilmiller, A.L.; Howe, G.A.; Garavito, R.M. Structure determination and analysis of acyl-CoA oxidase (ACX1) from tomato (2006), Acta Crystallogr. Sect. D, D62, 683-686.
[Coulter 2006] Coulter, A.A.; Stephens, J.M. STAT5 activators modulate acyl CoA oxidase (AOX) expression in adipocytes and STAT5A binds to the AOX promoter in vitro (2006), Biochem. Biophys. Res. Commun., 344, 1342-1345.
[Zeng 2006] Zeng, J.; Deng, G.; Li, D. Intrinsic enoyl-CoA isomerase activity of rat acyl-CoA oxidase I (2006), Biochim. Biophys. Acta, 1760, 78-85.
[Bakke 2007] Bakke, M.; Setoyama, C.; Miura, R.; Kajiyama, N. N-Ethylmaleimide-resistant acyl-coenzyme A oxidase from Arthrobacter ureafaciens NBRC 12140: Molecular cloning, gene expression and characterization of the recombinant enzyme (2007), Biochim. Biophys. Acta, 1774, 65-71.
[Oakes 2005] Oakes, K.D.; Sibley, P.K.; Martin, J.W.; MacLean, D.D.; Solomon, K.R.; Mabury, S.A.; Van Der Kraak, G.J. Short-term exposures of fish to perfluorooctane sulfonate: acute effects on fatty acyl-coa oxidase activity, oxidative stress, and circulating sex steroids (2005), Environ. Toxicol. Chem., 24, 1172-1181.
[Feron 2005] Feron, G.; Blin-Perrin, C.; Krasniewski, I.; Mauvais, G.; Lherminier, J. Metabolism of fatty acid in yeast: characterisation of beta-oxidation and ultrastructural changes in the genus Sporidiobolus sp. cultivated on ricinoleic acid methyl ester (2005), FEMS Microbiol. Lett., 250, 63-69.
[Alconada 2006] Alconada, T.M.; Juarez, M.P. Acyl-CoA oxidase activity from Beauveria bassiana, an entomopathogenic fungus (2006), J. Basic Microbiol., 46, 435-443.
[Tokuoka 2006] Tokuoka, K.; Nakajima, Y.; Hirotsu, K.; Miyahara, I.; Nishina, Y.; Shiga, K.; Tamaoki, H.; Setoyama, C.; Tojo, H.; Miura, R. Three-dimensional structure of rat-liver acyl-CoA oxidase in complex with a fatty acid: insights into substrate-recognition and reactivity toward molecular oxygen (2006), J. Biochem., 139, 789-795.
[Mackenzie 2006] Mackenzie, J.; Pedersen, L.; Arent, S.; Henriksen, A. Controlling electron transfer in acyl-CoA oxidases and dehydrogenases (2006), J. Biol. Chem., 281, 31012-31020.
[Kim 2007] Kim, M.C.; Kim, T.H.; Park, J.H.; Moon, B.Y.; Lee, C.H.; Cho, S.H. Expression of rice acyl-CoA oxidase isoenzymes in response to wounding (2007), J. Plant Physiol., 164, 665-668.
[Kim 2005] Kim, H.K.; Choi, H. Stimulation of acyl-CoA oxidase by alpha-linolenic acid-rich perilla oil lowers plasma triacylglycerol level in rats (2005), Life Sci., 77, 1293-1306.
[Morais 2007] Morais, S.; Knoll-Gellida, A.; Andre, M.; Barthe, C.; Babin, P.J. Conserved expression of alternative splicing variants of peroxisomal acyl-CoA oxidase 1 in vertebrates and developmental and nutritional regulation in fish (2007), Physiol. Genomics, 28, 239-252.
[Adham 2005] Adham, A.R.; Zolman, B.K.; Millius, A.; Bartel, B. Mutations in Arabidopsis acyl-CoA oxidase genes reveal distinct and overlapping roles in beta-oxidation (2005), Plant J., 41, 859-874.
[Pinfield-Wells 2005] Pinfield-Wells, H.; Rylott, E.L.; Gilday, A.D.; Graham, S.; Job, K.; Larson, T.R.; Graham, I.A. Sucrose rescues seedling establishment but not germination of Arabidopsis mutants disrupted in peroxisomal fatty acid catabolism (2005), Plant J., 43, 861-872.
[Oaxaca-Castillo 2007] Oaxaca-Castillo, D.; Andreoletti, P.; Vluggens, A.; Yu, S.; van Veldhoven, P.P.; Reddy, J.K.; Cherkaoui-Malki, M. Biochemical characterization of two functional human liver acyl-CoA oxidase isoforms 1a and 1b encoded by a single gene (2007), Biochem. Biophys. Res. Commun., 360, 314-319.
[Zeng 2007] Zeng, J.; Liu, Y.; Wu, L.; Li, D. Mutation of Tyr375 to Lys375 allows medium-chain acyl-CoA dehydrogenase to acquire acyl-CoA oxidase activity (2007), Biochim. Biophys. Acta, 1774, 1628-1634.
[Garcia 2007] Garcia, E.E.; Nicaud, J.M.; Belin, J.M.; Wache, Y. Effect of acyl-CoA oxidase activity on the accumulation of gamma-decalactone by the yeast Yarrowia lipolytica: a factorial approach (2007), Biotechnol. J., 2, 1280-1285.
[Ceci 2007] Ceci, R.; Sabatini, S.; Duranti, G.; Savini, I.; Avigliano, L.; Rossi, A. Acute, but not chronic, leptin treatment induces acyl-CoA oxidase in C2C12 myotubes (2007), Eur. J. Nutr., 46, 364-368.
[Zolman 2007] Zolman, B.K.; Nyberg, M.; Bartel, B. IBR3, a novel peroxisomal acyl-CoA dehydrogenase-like protein required for indole-3-butyric acid response (2007), Plant Mol. Biol., 64, 59-72.
[Arent 2008] Arent, S.; Pye, V.E.; Henriksen, A. Structure and function of plant acyl-CoA oxidases (2008), Plant Physiol. Biochem., 46, 292-301.
[Sode 2008] Sode, K.; Tsugawa, W.; Aoyagi, M.; Rajashekhara, E.; Watanabe, K. Propionate sensor using coenzyme-A transferase and acyl-CoA oxidase (2008), Protein Pept. Lett., 15, 779-781.
[Zeng 2008] Zeng, J.; Wu, L.; Zhang, X.; Liu, Y.; Deng, G.; Li, D. Oct-2-en-4-ynoyl-CoA as a specific inhibitor of acyl-CoA oxidase (2008), Org. Lett., 10, 4287-4290.
[Vluggens 2010] Vluggens, A.; Andreoletti, P.; Viswakarma, N.; Jia, Y.; Matsumoto, K.; Kulik, W.; Khan, M.; Huang, J.; Guo, D.; Yu, S.; Sarkar, J.; Singh, I.; Rao, M.S.; Wanders, R.J.; Reddy, J.K.; Cherkaoui-Malki, M. Reversal of mouse acyl-CoA oxidase 1 (ACOX1) null phenotype by human ACOX1b isoform [corrected] (2010), Lab. Invest., 90, 696-708.
[Zeng 2017] Zeng, J.; Deng, S.; Wang, Y.; Li, P.; Tang, L.; Pang, Y. Specific inhibition of acyl-CoA oxidase-1 by an acetylenic acid improves hepatic lipid and reactive oxygen species (ROS) metabolism in rats fed a high fat diet (2017), J. Biol. Chem., 292, 3800-3809 .
[Zhang 2017] Zhang, L.; Li, H.; Gao, L.; Qi, Y.; Fu, W.; Li, X.; Zhou, X.; Gao, Q.; Gao, Z.; Jia, H. Acyl-CoA oxidase 1 is involved in gamma-decalactone release from peach (Prunus persica) fruit (2017), Plant Cell Rep., 36, 829-842 .
[Kong 2017] Kong, F.; Liang, Y.; Legeret, B.; Beyly-Adriano, A.; Blangy, S.; Haslam, R.P.; Napier, J.A.; Beisson, F.; Peltier, G.; Li-Beisson, Y. Chlamydomonas carries out fatty acid beta-oxidation in ancestral peroxisomes using a bona fide acyl-CoA oxidase (2017), Plant J., 90, 358-371 .
[Zhang 2015] Zhang, X.; Feng, L.; Chinta, S.; Singh, P.; Wang, Y.; Nunnery, J.K.; Butcher, R.A. Acyl-CoA oxidase complexes control the chemical message produced by Caenorhabditis elegans (2015), Proc. Natl. Acad. Sci. USA, 112, 3955-3960 .
[Deng 2018] Deng, S.; Li, P.; Wang, Y.; Zeng, J. tyrosine residues 232 and 401 play a critical role in the binding of the cofactor FAD of acyl-CoA oxidase (2018), Appl. Biochem. Biotechnol., 185, 875-883 .
[Kim 2018a] Kim, S.; Kim, K.J. Structural insight into the substrate specificity of acyl-CoA oxidase1 from Yarrowia lipolytica for short-chain dicarboxylyl-CoAs (2018), Biochem. Biophys. Res. Commun., 495, 1628-1634 .
[Ferdinandusse 2018] Ferdinandusse, S.; Denis, S.; van Roermund, C.W.T.; Preece, M.A.; Koster, J.; Ebberink, M.S.; Waterham, H.R.; Wanders, R.J.A. A novel case of ACOX2 deficiency leads to recognition of a third human peroxisomal acyl-CoA oxidase (2018), Biochim. Biophys. Acta Mol. Basis Dis., 1864, 952-958 .
[Ju 2020] Ju, J.H.; Oh, B.R.; Heo, S.Y.; Lee, Y.U.; Shon, J.H.; Kim, C.H.; Kim, Y.M.; Seo, J.W.; Hong, W.K. Production of adipic acid by short- and long-chain fatty acid acyl-CoA oxidase engineered in yeast Candida tropicalis (2020), Bioprocess Biosyst. Eng., 43, 33-43 .
[Okamura 2021] Okamura, M.; Ueno, T.; Tanaka, S.; Murata, Y.; Kobayashi, H.; Miyamoto, A.; Abe, M.; Fukuda, N. Increased expression of acyl-CoA oxidase 2 in the kidney with plasma phytanic acid and altered gut microbiota in spontaneously hypertensive rats (2021), Hypertens. Res., 44, 651-661 .
[Kim 2018b] Kim, S.; Kim, K.J. Crystal structure of acyl-CoA oxidase 3 from Yarrowia lipolytica with specificity for short-chain acyl-CoA (2018), J. Microbiol. Biotechnol., 28, 597-605 .
[Xin 2019] Xin, Z.; Chen, S.; Ge, L.; Li, X.; Sun, X. The involvement of a herbivore-induced acyl-CoA oxidase gene, CsACX1, in the synthesis of jasmonic acid and its expression in flower opening in tea plant (Camellia sinensis) (2019), Plant Physiol. Biochem., 135, 132-140 .
[Shi 2021] Shi, H.; Huang, X.; Chen, X.; Yang, Y.; Wang, Z.; Yang, Y.; Wu, F.; Zhou, J.; Yao, C.; Ma, G.; Du, A. Acyl-CoA oxidase ACOX-1 interacts with a peroxin PEX-5 to play roles in larval development of Haemonchus contortus (2021), PLoS Pathog., 17, e1009767 .